Zoledronic acid on the bone metastatic niche and the “vicious cycle of bone metastases”
Oestrogen and zoledronic acid driven changes to the bone and immune environments: Potential mechanisms underlying the differential anti-tumour effects of zoledronic acid in pre- and post-menopausal conditions. Christopher N. George, et al. J Bone Oncol. 2020 Dec;25:100317. PMC7516134, F1

Effects of Zoledronic acid on the bone metastatic niche and the “vicious cycle of bone metastases”. Breast cancer cells arrive in the haematopoietic stem cell and peri-vascular niches in bone. Stimulation of these niches promotes metastatic outgrowth of tumour cells which emit growth factors stimulating activity of osteoclasts and osteoblasts. In turn, bone resorption leads to the release of bone bound growth factors into the local microenvironment that further stimulate tumour growth and expansion of the metastatic niches. ZOL interrupts this process, directly inhibiting expansion of the metastatic niches and impeding activity of osteoclasts through inhibition of the mevalonate pathway. Blue arrows indicate pro metastatic processes, red bars indicate metastatic inhibition by ZOL. (For interpretation of the references to colour in this figure legend, the reader is referred to the web version of this article.)

Candidate Homo sapiens genes, from OCR of the figure and alias matching: IL6, IL6R, IL1B, CXCR4, CXCL12
